Reaction: 5-Bromo-1H-pyrrole-2-carbonyl-[peptidyl-carrier protein] + FADH2 + Bromide + Oxygen <=> 4,5-Dibromo-1H-pyrrole-2-carbonyl-[peptidyl-carrier protein] + FAD + 2 H2O
KEGG reaction R12028

Equation
5-Bromo-1H-pyrrole-2-carbonyl-[peptidyl-carrier protein] + FADH2 + Bromide + Oxygen <=> 4,5-Dibromo-1H-pyrrole-2-carbonyl-[peptidyl-carrier protein] + FAD + 2 H2O

Compounds
* H2O (C00001, H2O)
* Oxygen (C00007, O2)
* FAD (C00016, C27H33N9O15P2)
* Bromide (C01324, Br)
* FADH2 (C01352, C27H35N9O15P2)
* 5-Bromo-1H-pyrrole-2-carbonyl-[peptidyl-carrier protein] (C21862, C5H3BrNOSR)
* 4,5-Dibromo-1H-pyrrole-2-carbonyl-[peptidyl-carrier protein] (C21863, C5H2Br2NOSR)

Substrate-product pairs
* 5-Bromo-1H-pyrrole-2-carbonyl-[peptidyl-carrier protein] / 4,5-Dibromo-1H-pyrrole-2-carbonyl-[peptidyl-carrier protein] (RC00949)

Enzymes
* 1H-pyrrole-2-carbonyl-[peptidyl-carrier protein] brominase (EC 1.14.19.57)

Comment
* the second step of three-step reaction (see R12030, R12027+R12028+R12029)

Cross-references
* RHEA: 56479
